Reaction: 6-hydroxyhexanoate:NAD+ oxidoreductase
KEGG reaction R05283

[Equation]
6-Hydroxyhexanoic acid + NAD+ <=> Adipate semialdehyde + NADH + H+

[Compounds]
* NAD+ (C00003, C21H28N7O14P2)
* NADH (C00004, C21H29N7O14P2)
* H+ (C00080, H)
* Adipate semialdehyde (C06102, C6H10O3)
* 6-Hydroxyhexanoic acid (C06103, C6H12O3)

[Substrate-product pairs]
* NAD+ / NADH (RC00001)
* Adipate semialdehyde / 6-Hydroxyhexanoic acid (RC00087)

[Pathways]
* Caprolactam degradation (map00930)
* Microbial metabolism in diverse environments (map01120)
* Degradation of aromatic compounds (map01220)

[Enzymes]
* 6-hydroxyhexanoate dehydrogenase (EC 1.1.1.258)

[Orthologs]
* 6-hydroxyhexanoate dehydrogenase (chnD, K19961)

[Cross-references]
* RHEA: 14228
